NPNT+FRAS1+FREM1
Organism: Homo sapiens

Receptors in cell-cell communication lists:
ITGA8+ITGB1: listed by CellChatDB v2; NPNT signalling; ecm-receptor; KEGG: hsa04512